Pathway figure: Alternative pathway is constitutively active at low levels through the hydrolysis of the thioester in C3 to C3(H2O)
Paper: New Approaches to the Treatment of Dense Deposit Disease. Richard J.H. Smith, et al. J Am Soc Nephrol. ;18(9):2447-2456. PMC4853920, F3
Automatic matches of the figure's words to Homo sapiens gene names (unchecked): C3, FH, C5, C6

Caption: The alternative pathway is constitutively active at low levels through the hydrolysis of the thioester in C3 to C3(H2O). Hydrolyzed C3 combines with factor B, and in the presence of factor D, C3(H2O)Bb is formed. This intermediate convertase leads to the production of C3a and C3b from C3, and C3b enters the C3bBb amplification loop. Amplification on soluble C3bBb occurs with low efficiency because free C3b is rapidly inactivated by factors H and I. However, if C3b binds covalently to surfaces or as a covalent dimer to fluid-phase IgG, then it is partially protected from inactivation. In its dimeric form (C3bC3bIgG), it is seven to 10 times more efficient in generating a C3 convertase than surface-bound monomeric C3b. The very same enzyme on surfaces or on IgG in the fluid phase becomes a C5 convertase by acquiring an additional C3b in its vicinity, which increases the affinity of the enzyme for C5. Here we show in red just one of the possible amplification routes, which seems to be the most relevant in DDD (see text). In the absence of factor H to control levels of C3b in the fluid phase, the Cfh−/− mouse mutant develops DDD. Because factor B is critical to the formation of C3bBb, its absence in the Cfh−/−.Cfb−/− mutant rescues the disease phenotype and DDD does not develop. In the Cfh−/−.C5−/− mutant and the Cfh−/− mutant treated with anti-C5 antibodies, the degree of kidney disease is decreased compared with the degree of kidney disease seen in the Cfh−/− mutant.
